AT1G51040, phosphatidylinositol 4-kinase alpha 2 (Arabidopsis thaliana)

Lipid-related gene in the LIPID MAPS Proteome Database (LMP011213). Gene ID 841525. UniProt Q9C680.

Synonyms: F23H24.10; F23H24_10
Alternate names: phosphatidylinositol 4-kinase alpha 2
EC Number: 2.7.1.67
Catalytic Activity: ATP + 1-phosphatidyl-1D-myo-inositol = ADP + 1-phosphatidyl-1D-myo-inositol 4-phosphate.
Function: Acts on phosphatidylinositol (PtdIns) in the first committed step in the production of the second messenger inositol- 1,4,5,-trisphosphate. {ECO:0000250}.
Similarity: Belongs to the PI3/PI4-kinase family. Type III PI4K subfamily. {ECO:0000305}.
Similarity: Contains 1 PI3K/PI4K domain. {ECO:0000255 PROSITE- ProRule:PRU00269}.
Subcellular Location: Membrane {ECO:0000305}; Peripheral membrane protein {ECO:0000305}; Cytoplasmic side {ECO:0000305}.
BioCyc pathways: 3-phosphoinositide biosynthesis
Reactome pathways: PI Metabolism; Synthesis of PIPs at the ER membrane; Synthesis of PIPs at the Golgi membrane
GO function: 1-phosphatidylinositol 4-kinase activity (ISS)
GO process: phosphatidylinositol-mediated signaling (IEA)
GO component: chloroplast (IDA); membrane (IEA)
Domains: Phosphatidylinositol 3-/4-kinase, catalytic domain; Phosphatidylinositol 3/4-kinase, conserved site; Phosphatidylinositol Kinase; Protein kinase-like domain